L-arginine degradation via ADI pathway in Vibrio vulnificus (strain YJ016)

Class: Amino-acid degradation

Sub-pathway: carbamoyl phosphate from L-arginine
Step 1 of 2: Arginine deiminase, gene arcA (VV2918), UniProt Q7MHF3, EC 3.5.3.6
  L-arginine + H2O = L-citrulline + NH4(+) [RHEA:19597]
  Location: Cytoplasm
  Evidence for the pathway: by sequence model
